Reaction: PMF (MNXM01) [side 1] + Cystyl-Seryl-Methionine (MNXM744682) [side 1] = PMF (MNXM01) [side 2] + Cystyl-Seryl-Methionine (MNXM744682) [side 2]
Mass and charge balanced. Transport between compartments.

The same reaction in each source database:
- BiGG: H+ [cytosol] + Cystyl-Seryl-Methionine [cytosol] = H+ [extracellular] + Cystyl-Seryl-Methionine [extracellular]
- VMH: h [extracellular] + Cystyl-Seryl-Methionine [extracellular] => h [cytosol] + Cystyl-Seryl-Methionine [cytosol]

Names: Transport of CysSerMet, Extracellular

Source identifiers: BiGG CYSSERMETt, VMH CYSSERMETt
MetaNetX MNXR155448
